A KEGG ortholog group

Reactions catalysed:
* Starch + H2O <=> Amylose + alpha-D-Glucose (R02109)
* Starch + Orthophosphate <=> Amylose + D-Glucose 1-phosphate (R02111)

Pathways:
* Starch and sucrose metabolism (map00500)
* Metabolic pathways (map01100)
* Biosynthesis of secondary metabolites (map01110)

Modules:
* Glycogen degradation, glycogen => glucose-6P (M00855)

Diseases:
* Glycogen storage disease (H00069)
* Hepatic glycogen storage disease (H01760)
* Muscle glycogen storage disease (H01762)
* Glycogen storage disease type III (H01941)

Functional classification:
* Enzymes > 2. Transferases > 2.4  Glycosyltransferases > 2.4.1  Hexosyltransferases > 2.4.1.25  4-alpha-glucanotransferase
* Enzymes > 3. Hydrolases > 3.2  Glycosylases > 3.2.1  Glycosidases, i.e. enzymes that hydrolyse O- and S-glycosyl compounds > 3.2.1.33  amylo-alpha-1,6-glucosidase

This ortholog is glycogen debranching enzyme.
KEGG ortholog K01196
Symbol: AGL
EC: 2.4.1.25, 3.2.1.33

Genes in model organisms:
* Homo sapiens (human): AGL
* Mus musculus (house mouse): Agl
* Drosophila melanogaster (fruit fly): CG9485
* Caenorhabditis elegans (nematode): agl-1
* Saccharomyces cerevisiae (budding yeast): GDB1
* Rattus norvegicus (rat): Agl
* Danio rerio (zebrafish): aglb, agla

Cross-references:
* GO: 0004134 0004135
* CAZy: GH13

References:
* Bao Y et al. Human glycogen debranching enzyme gene (AGL): complete structural organization and characterization of the 5' flanking region. Genomics 38:155-65 (1996) PMID:8954797
* Teste MA et al. The Saccharomyces cerevisiae YPR184w gene encodes the glycogen debranching enzyme. FEMS Microbiol Lett 193:105-10 (2000) doi:10.1111/j.1574-6968.2000.tb09410.x
